Reaction catalysed:
- a CDP-1,2-diacyl-sn-glycerol + H2O = a 1,2-diacyl-sn-glycero-3-phosphate + CMP + 2 H(+)
Rhea reactions: a CDP-1,2-diacyl-sn-glycerol + H2O = a 1,2-diacyl-sn-glycero-3-phosphate + CMP + 2 H(+) (RHEA:15221)
Pathways recorded on its proteins:
- Phospholipid metabolism; CDP-diacylglycerol degradation; phosphatidate from CDP-diacylglycerol (46)

Swiss-Prot proteins (46 in 46 organisms):
- Citrobacter koseri (strain ATCC BAA-895 / CDC 4225-83 / SGSC4696): cdh (A8AL09)
- Cronobacter sakazakii (strain ATCC BAA-894) (Enterobacter sakazakii): cdh (A7MQ68)
- Enterobacter cloacae: cdh (Q9Z6C1)
- Enterobacter sp. (strain 638): cdh (A4WG79)
- Escherichia coli (strain 55989 / EAEC): cdh (B7LA15)
- Escherichia coli (strain ATCC 8739 / DSM 1576 / NBRC 3972 / NCIMB 8545 / WDCM 00012 / Crooks): cdh (B1IVG1)
- Escherichia coli (strain K12 / DH10B): cdh (B1XB84)
- Escherichia coli (strain K12 / MC4100 / BW2952): cdh (C5A085)
- Escherichia coli (strain K12): cdh (P06282)
- Escherichia coli (strain SE11): cdh (B6I4R1)
- Escherichia coli (strain SMS-3-5 / SECEC): cdh (B1LNM1)
- Escherichia coli O127:H6 (strain E2348/69 / EPEC): cdh (B7UNN8)
- Escherichia coli O139:H28 (strain E24377A / ETEC): cdh (A7ZUD2)
- Escherichia coli O157:H7: cdh (Q8X7A5)
- Escherichia coli O157:H7 (strain EC4115 / EHEC): cdh (B5YZ56)
- Escherichia coli O17:K52:H18 (strain UMN026 / ExPEC): cdh (B7NFL5)
- Escherichia coli O45:K1 (strain S88 / ExPEC): cdh (B7MI50)
- Escherichia coli O6:H1 (strain CFT073 / ATCC 700928 / UPEC): cdh (Q8FBC8)
- Escherichia coli O7:K1 (strain IAI39 / ExPEC): cdh (B7NU89)
- Escherichia coli O8 (strain IAI1): cdh (B7M6W9)
- Escherichia coli O81 (strain ED1a): cdh (B7N2Q9)
- Escherichia coli O9:H4 (strain HS): cdh (A8A723)
- Helicobacter pylori (strain ATCC 700392 / 26695) (Campylobacter pylori): cdh (Q48248)
- Helicobacter pylori (strain J99 / ATCC 700824) (Campylobacter pylori J99): cdh (Q9ZKX9)
- Klebsiella variicola (strain 342) (Klebsiella pneumoniae): cdh (B5XTD8)
- Mycobacterium bovis (strain ATCC BAA-935 / AF2122/97): cdh (P63752)
- Mycobacterium bovis (strain BCG / Pasteur 1173P2): cdh (A1KKY1)
- Mycobacterium bovis (strain BCG / Tokyo 172 / ATCC 35737 / TMC 1019): cdh (C1AQK4)
- Mycobacterium leprae (strain Br4923): cdh (B8ZRL0)
- Mycobacterium leprae (strain TN): cdh (Q9CC08)
- Mycobacterium tuberculosis (strain ATCC 25177 / H37Ra): cdh (A5U4X2)
- Mycobacterium tuberculosis (strain ATCC 25618 / H37Rv): cdh (P9WPG9)
- Mycobacterium tuberculosis (strain CDC 1551 / Oshkosh): cdh (P9WPG8)
- Salmonella arizonae (strain ATCC BAA-731 / CDC346-86 / RSK2980): cdh (A9MI48)
- Salmonella enteritidis PT4 (strain P125109): cdh (B5QWZ7)
- Salmonella gallinarum (strain 287/91 / NCTC 13346): cdh (B5RFA7)
- Salmonella paratyphi A (strain AKU_12601): cdh (B5BJI4)
- Salmonella paratyphi A (strain ATCC 9150 / SARB42): cdh (Q5PIR4)
- Salmonella paratyphi B (strain ATCC BAA-1250 / SPB7): cdh (A9MZF0)
- Salmonella paratyphi C (strain RKS4594): cdh (C0Q416)
- Salmonella typhi: cdh (Q8Z2W6)
- Salmonella typhimurium (strain LT2 / SGSC1412 / ATCC 700720): cdh (P26219)
- Shigella boydii serotype 4 (strain Sb227): cdh (Q31U72)
- Shigella flexneri: cdh (Q83IU1)
- Shigella sonnei (strain Ss046): cdh (Q3YV60)
- Yersinia pestis: cdh (Q8ZA34)

This is EC 3.6.1.26, CDP-diacylglycerol diphosphatase.
Other names: CDP-diacylglycerol phosphatidylhydrolase; CDP-diacylglycerol pyrophosphatase
Class: Hydrolases (EC 3.-.-.-) > Acting on acid anhydrides (EC 3.6.-.-) > In phosphorus-containing anhydrides (EC 3.6.1.-)
